# ARHGEF6
Type: protein
Organism: Homo sapiens
Identifier: Q15052
Protein name: Rho guanine nucleotide exchange factor 6

Targets:
ARHGEF6 up-regulates Actin_cytoskeleton_reorganization (phenotype) (indirect). PMID 23776207
ARHGEF6 up-regulates Cell_migration (phenotype) (indirect). PMID 23776207
ARHGEF6 up-regulates the activity of RAC1 as a guanine nucleotide exchange factor. PMID 26507661